ATG14 (ATG14 autophagy related 14 homolog (S. cerevisiae))
Signalling relations curated in SPIKE. Organism: Homo sapiens.

- Member of: hVps34 Complex I (complex)
- Upstream: MYC inhibits (-) ATG14 by transcription regulation. MYC putative target genes [Zeller 2006, PMID 17093053]
- Downstream: ATG14 activates (+) BECN1 by physical interaction [Sun 2008, PMID 19050071] [Matsunaga 2009, PMID 19270696] [Itakura 2009, PMID 19223761] [Itakura 2008, PMID 18843052] [Zhong 2009, PMID 19270693]
- Interacts with: Isolation Membrane [PMID 18843052, 19223761, 19270696, 20639694]; ER [PMID 19270696, 20639694, 20713597]